Rhodopsin
Rattus norvegicus, Comparative Toxicogenomics Database, MeSH D012243

Effects on cell and tissue processes:
- 2,3-dioxo-6-nitro-7-sulfamoylbenzo(f)quinoxaline inhibits the reaction [Rhodopsin results in increased evoked excitatory postsynaptic potential], in Dorsal Raphe Nucleus, Serotonergic Neurons (PMID 27114535)
- 2,3-dioxo-6-nitro-7-sulfamoylbenzo(f)quinoxaline inhibits the reaction [Rhodopsin results in increased evoked excitatory postsynaptic potential], in Dorsal Raphe Nucleus, GABAergic Neurons (PMID 27114535)
- 2-Amino-5-phosphonovalerate inhibits the reaction [Rhodopsin results in increased evoked excitatory postsynaptic potential], in Dorsal Raphe Nucleus, Serotonergic Neurons (PMID 27114535)
- 2-Amino-5-phosphonovalerate inhibits the reaction [Rhodopsin results in increased evoked excitatory postsynaptic potential], in Dorsal Raphe Nucleus, GABAergic Neurons (PMID 27114535)
- 4-Aminopyridine inhibits the reaction [Tetrodotoxin inhibits the reaction [Rhodopsin results in increased evoked excitatory postsynaptic potential]], in Dorsal Raphe Nucleus, Serotonergic Neurons (PMID 27114535)
- 4-Aminopyridine inhibits the reaction [Tetrodotoxin inhibits the reaction [Rhodopsin results in increased evoked excitatory postsynaptic potential]], in Dorsal Raphe Nucleus, GABAergic Neurons (PMID 27114535)
- Baclofen inhibits the reaction [Rhodopsin results in increased evoked excitatory postsynaptic potential], in Dorsal Raphe Nucleus, Serotonergic Neurons (PMID 27114535)
- Calcium deficiency inhibits the reaction [Rhodopsin results in increased evoked excitatory postsynaptic potential], in Dorsal Raphe Nucleus, Serotonergic Neurons (PMID 27114535)
- Rhodopsin results in increased evoked excitatory postsynaptic potential, in Dorsal Raphe Nucleus, Serotonergic Neurons (PMID 27114535)
- Rhodopsin results in increased evoked excitatory postsynaptic potential, in Dorsal Raphe Nucleus, GABAergic Neurons (PMID 27114535)
- Serotonin inhibits the reaction [[Rhodopsin results in increased inorganic cation import across plasma membrane] which results in increased evoked excitatory postsynaptic potential], in Dorsal Raphe Nucleus, Serotonergic Neurons (PMID 27114535)
- Serotonin inhibits the reaction [[Rhodopsin results in increased inorganic cation import across plasma membrane] which results in increased evoked excitatory postsynaptic potential], in Dorsal Raphe Nucleus, GABAergic Neurons (PMID 27114535)
- Tetrodotoxin inhibits the reaction [Rhodopsin results in increased evoked excitatory postsynaptic potential], in Dorsal Raphe Nucleus, Serotonergic Neurons (PMID 27114535)
- Tetrodotoxin inhibits the reaction [Rhodopsin results in increased evoked excitatory postsynaptic potential], in Dorsal Raphe Nucleus, GABAergic Neurons (PMID 27114535)
- 2-Amino-5-phosphonovalerate inhibits the reaction [[[Rhodopsin results in increased positive regulation of NMDA glutamate receptor activity] which results in increased positive regulation of cation transmembrane transport] which results in increased export across plasma membrane], in Dorsal Raphe Nucleus, Serotonergic Neurons (PMID 27114535)
- [[Rhodopsin results in increased positive regulation of NMDA glutamate receptor activity] which results in increased positive regulation of cation transmembrane transport] which results in increased export across plasma membrane, in Dorsal Raphe Nucleus (PMID 27114535)
- [[[[Rhodopsin results in increased rhodopsin mediated signaling pathway] which results in increased positive regulation of glutamate secretion, neurotransmission] which results in increased positive regulation of NMDA glutamate receptor activity] which results in increased monoatomic cation transmembrane transport] which results in increased export across plasma membrane, in Dorsal Raphe Nucleus, Serotonergic Neurons (PMID 27114535)
- 2,3-dioxo-6-nitro-7-sulfamoylbenzo(f)quinoxaline inhibits the reaction [[Rhodopsin results in increased positive regulation of AMPA receptor activity] which results in increased inorganic cation import across plasma membrane], in Dorsal Raphe Nucleus, Serotonergic Neurons (PMID 27114535)
- 2,3-dioxo-6-nitro-7-sulfamoylbenzo(f)quinoxaline inhibits the reaction [[Rhodopsin results in increased positive regulation of AMPA receptor activity] which results in increased inorganic cation import across plasma membrane], in Dorsal Raphe Nucleus, GABAergic Neurons (PMID 27114535)
- (3R)-((2,3-dihydro-5-methyl-3-((4-morpholinyl)methyl)pyrrolo-(1,2,3-de)-1,4-benzoxazin-6-yl)(1-naphthalenyl))methanone inhibits the reaction [Rhodopsin results in increased inorganic cation import across plasma membrane], in Dorsal Raphe Nucleus, Serotonergic Neurons (PMID 27114535)
- (3R)-((2,3-dihydro-5-methyl-3-((4-morpholinyl)methyl)pyrrolo-(1,2,3-de)-1,4-benzoxazin-6-yl)(1-naphthalenyl))methanone inhibits the reaction [Rhodopsin results in increased inorganic cation import across plasma membrane], in Dorsal Raphe Nucleus, GABAergic Neurons (PMID 27114535)
- 4-Aminopyridine inhibits the reaction [Tetrodotoxin inhibits the reaction [[Rhodopsin results in increased positive regulation of action potential] which results in increased inorganic cation import across plasma membrane]], in Dorsal Raphe Nucleus, Serotonergic Neurons (PMID 27114535)
- Cadmium inhibits the reaction [Rhodopsin results in increased inorganic cation import across plasma membrane], in Dorsal Raphe Nucleus, Serotonergic Neurons (PMID 27114535)
- [Rhodopsin results in increased positive regulation of action potential] which results in increased inorganic cation import across plasma membrane, in Prefrontal Cortex, Dorsal Raphe Nucleus (PMID 27114535)
- [Rhodopsin results in increased positive regulation of AMPA receptor activity] which results in increased inorganic cation import across plasma membrane, in Dorsal Raphe Nucleus, Serotonergic Neurons (PMID 27114535)
- [Rhodopsin results in increased positive regulation of AMPA receptor activity] which results in increased inorganic cation import across plasma membrane, in Dorsal Raphe Nucleus, GABAergic Neurons (PMID 27114535)
- [[[Rhodopsin results in increased rhodopsin mediated signaling pathway] which results in increased positive regulation of glutamate secretion, neurotransmission] which results in increased positive regulation of AMPA receptor activity] which results in increased inorganic cation import across plasma membrane, in Dorsal Raphe Nucleus, Serotonergic Neurons (PMID 27114535)
- [[[Rhodopsin results in increased rhodopsin mediated signaling pathway] which results in increased positive regulation of glutamate secretion, neurotransmission] which results in increased positive regulation of AMPA receptor activity] which results in increased inorganic cation import across plasma membrane, in Dorsal Raphe Nucleus, GABAergic Neurons (PMID 27114535)
- [[[[Rhodopsin results in increased rhodopsin mediated signaling pathway] which results in increased positive regulation of glutamate secretion, neurotransmission] which results in increased positive regulation of AMPA receptor activity] which results in increased inorganic cation import across plasma membrane] which results in increased positive regulation of action potential, in Dorsal Raphe Nucleus, Serotonergic Neurons (PMID 27114535)
- [[[[Rhodopsin results in increased rhodopsin mediated signaling pathway] which results in increased positive regulation of glutamate secretion, neurotransmission] which results in increased positive regulation of AMPA receptor activity] which results in increased inorganic cation import across plasma membrane] which results in increased positive regulation of excitatory postsynaptic potential, in Dorsal Raphe Nucleus, Serotonergic Neurons (PMID 27114535)
- Serotonin inhibits the reaction [Rhodopsin results in increased inorganic cation import across plasma membrane], in Dorsal Raphe Nucleus, Serotonergic Neurons (PMID 27114535)
- Serotonin inhibits the reaction [Rhodopsin results in increased inorganic cation import across plasma membrane], in Dorsal Raphe Nucleus, GABAergic Neurons (PMID 27114535)
- Tetrodotoxin inhibits the reaction [[Rhodopsin results in increased positive regulation of action potential] which results in increased inorganic cation import across plasma membrane], in Dorsal Raphe Nucleus, Serotonergic Neurons (PMID 27114535)
- Tetrodotoxin inhibits the reaction [[Rhodopsin results in increased positive regulation of action potential] which results in increased inorganic cation import across plasma membrane], in Dorsal Raphe Nucleus, GABAergic Neurons (PMID 27114535)
- [[[Rhodopsin results in increased rhodopsin mediated signaling pathway] which results in increased positive regulation of glutamate secretion, neurotransmission] which results in increased positive regulation of NMDA glutamate receptor activity] which results in increased monoatomic cation transmembrane transport, in Dorsal Raphe Nucleus, Serotonergic Neurons (PMID 27114535)
- 4-Aminopyridine inhibits the reaction [Tetrodotoxin inhibits the reaction [Rhodopsin results in increased positive regulation of action potential]], in Prefrontal Cortex, Pyramidal Cells (PMID 27114535)
- Rhodopsin results in increased positive regulation of action potential, in Dorsal Raphe Nucleus, Serotonergic Neurons (PMID 27114535)
- Rhodopsin results in increased positive regulation of action potential, in Dorsal Raphe Nucleus, GABAergic Neurons (PMID 27114535)
- Rhodopsin results in increased positive regulation of action potential, in Prefrontal Cortex, Pyramidal Cells (PMID 27114535)
- [Rhodopsin results in increased positive regulation of action potential] which results in increased positive regulation of glutamate secretion, neurotransmission, in Prefrontal Cortex, Pyramidal Cells (PMID 27114535)
- Tetrodotoxin inhibits the reaction [Rhodopsin results in increased positive regulation of action potential], in Prefrontal Cortex, Pyramidal Cells (PMID 27114535)
- 2,3-dioxo-6-nitro-7-sulfamoylbenzo(f)quinoxaline inhibits the reaction [Rhodopsin results in increased positive regulation of AMPA receptor activity], in Dorsal Raphe Nucleus, Serotonergic Neurons (PMID 27114535)
- 2,3-dioxo-6-nitro-7-sulfamoylbenzo(f)quinoxaline inhibits the reaction [Rhodopsin results in increased positive regulation of AMPA receptor activity], in Dorsal Raphe Nucleus, GABAergic Neurons (PMID 27114535)
- Rhodopsin results in increased positive regulation of AMPA receptor activity, in Dorsal Raphe Nucleus (PMID 27114535)
- [[Rhodopsin results in increased rhodopsin mediated signaling pathway] which results in increased positive regulation of glutamate secretion, neurotransmission] which results in increased positive regulation of AMPA receptor activity, in Dorsal Raphe Nucleus, Serotonergic Neurons (PMID 27114535)
- [[Rhodopsin results in increased rhodopsin mediated signaling pathway] which results in increased positive regulation of glutamate secretion, neurotransmission] which results in increased positive regulation of AMPA receptor activity, in Dorsal Raphe Nucleus, GABAergic Neurons (PMID 27114535)
- 2-Amino-5-phosphonovalerate inhibits the reaction [[Rhodopsin results in increased positive regulation of NMDA glutamate receptor activity] which results in increased positive regulation of cation transmembrane transport], in Dorsal Raphe Nucleus, Serotonergic Neurons (PMID 27114535)
- Baclofen inhibits the reaction [Rhodopsin results in increased positive regulation of cation transmembrane transport], in Dorsal Raphe Nucleus, Serotonergic Neurons (PMID 27114535)
- Calcium deficiency inhibits the reaction [Rhodopsin results in increased positive regulation of cation transmembrane transport], in Dorsal Raphe Nucleus, Serotonergic Neurons (PMID 27114535)
- [Rhodopsin results in increased positive regulation of NMDA glutamate receptor activity] which results in increased positive regulation of cation transmembrane transport, in Dorsal Raphe Nucleus (PMID 27114535)
- strontium chloride promotes the reaction [Rhodopsin results in increased positive regulation of excitatory postsynaptic potential], in Dorsal Raphe Nucleus, Serotonergic Neurons (PMID 27114535)
- [Rhodopsin results in increased rhodopsin mediated signaling pathway] which results in increased positive regulation of glutamate secretion, neurotransmission, in Dorsal Raphe Nucleus (PMID 27114535)
- [[Rhodopsin results in increased rhodopsin mediated signaling pathway] which results in increased positive regulation of glutamate secretion, neurotransmission] which results in increased positive regulation of NMDA glutamate receptor activity, in Dorsal Raphe Nucleus, Serotonergic Neurons (PMID 27114535)
- 2,3-dioxo-6-nitro-7-sulfamoylbenzo(f)quinoxaline inhibits the reaction [Rhodopsin results in increased positive regulation of inhibitory postsynaptic potential], in Dorsal Raphe Nucleus, Serotonergic Neurons (PMID 27114535)
- 2-Amino-5-phosphonovalerate inhibits the reaction [Rhodopsin results in increased positive regulation of inhibitory postsynaptic potential], in Dorsal Raphe Nucleus, Serotonergic Neurons (PMID 27114535)
- (3R)-((2,3-dihydro-5-methyl-3-((4-morpholinyl)methyl)pyrrolo-(1,2,3-de)-1,4-benzoxazin-6-yl)(1-naphthalenyl))methanone inhibits the reaction [Rhodopsin results in increased positive regulation of inhibitory postsynaptic potential], in Dorsal Raphe Nucleus, Serotonergic Neurons (PMID 27114535)
- 4-Aminopyridine inhibits the reaction [Tetrodotoxin inhibits the reaction [Rhodopsin results in increased positive regulation of inhibitory postsynaptic potential]], in Dorsal Raphe Nucleus, Serotonergic Neurons (PMID 27114535)
- Bicuculline inhibits the reaction [Rhodopsin results in increased positive regulation of inhibitory postsynaptic potential], in Dorsal Raphe Nucleus, Serotonergic Neurons (PMID 27114535)
- Bicuculline inhibits the reaction [Rhodopsin results in increased positive regulation of inhibitory postsynaptic potential], in Dorsal Raphe Nucleus, GABAergic Neurons (PMID 27114535)
- Rhodopsin results in increased positive regulation of inhibitory postsynaptic potential, in Dorsal Raphe Nucleus, Serotonergic Neurons (PMID 27114535)
- Tetrodotoxin inhibits the reaction [Rhodopsin results in increased positive regulation of inhibitory postsynaptic potential], in Dorsal Raphe Nucleus, Serotonergic Neurons (PMID 27114535)
- [Rhodopsin results in increased rhodopsin mediated signaling pathway] which results in increased positive regulation of monoatomic ion transmembrane transport, in Prefrontal Cortex, Pyramidal Cells (PMID 27114535)
- 2-Amino-5-phosphonovalerate inhibits the reaction [Rhodopsin results in increased positive regulation of NMDA glutamate receptor activity], in Dorsal Raphe Nucleus (PMID 27114535)
- Rhodopsin results in increased positive regulation of NMDA glutamate receptor activity, in Dorsal Raphe Nucleus (PMID 27114535)
- Rhodopsin results in increased rhodopsin mediated signaling pathway, in Prefrontal Cortex, Pyramidal Cells (PMID 27114535)
